MNXR142854: 3'-carboxy-alpha-chromanol exchange

Reaction: alpha-CEHC [side 1] = alpha-CEHC [side 2]
Mass and charge balanced. Transport between compartments.
Compounds:
- alpha-CEHC (MNXM730635; chebi:88427), C16H22O4, charge 0, SMILES CC1=C(C)C2=C(CCC(C)(CCC(=O)O)O2)C(C)=C1O

The same reaction in each source database:
- BiGG EX_CE1925_e (3'-carboxy-alpha-chromanol exchange): 3'-carboxy-alpha-chromanol [model boundary] = 3'-carboxy-alpha-chromanol [extracellular]
- VMH HMR_6438: 3-carboxy-alpha-chromanol [cytosol] => 3-carboxy-alpha-chromanol [mitochondrion]
